mannosyl-glycoprotein endo-beta-N-acetylglucosaminidase
KEGG ortholog K23989
Symbol: lytD, lytB
EC: 3.2.1.96

## Pathways
- Other glycan degradation (map00511)
- Biosynthesis of secondary metabolites (map01110)

## Functional classification
- Enzymes > 3. Hydrolases > 3.2  Glycosylases > 3.2.1  Glycosidases, i.e. enzymes that hydrolyse O- and S-glycosyl compounds > 3.2.1.96  mannosyl-glycoprotein endo-beta-N-acetylglucosaminidase

## Genes in model organisms
- Bacillus subtilis subsp. subtilis 168: lytD

## Cross-references
- COG: COG4193
- GO: 0033925
- CAZy: GH73

## References
- Rashid MH et al. Glucosaminidase of Bacillus subtilis: cloning, regulation, primary structure and biochemical characterization. Microbiology 141 ( Pt 10):2391-404 (1995) PMID:7581999
